MNXR141751: aldehyde dehydrogenase (NAD(+))

Reaction: 2 NADH + 4 H(+) + malonate = malonaldehyde + 2 NAD(+) + 2 H2O
Mass and charge balanced.
Compounds:
- NADH (MNXM10; chebi:57945), C21H27N7O14P2, charge -2, SMILES NC(=O)C1=CN([C@@H]2O[C@H](COP(=O)([O-])OP(=O)([O-])OC[C@H]3O[C@@H](N4C=NC5=C4N=CN=C5N)[C@H](O)[C@@H]3O)[C@@H](O)[C@H]2O)C=CC1
- H(+) (MNXM1; mnx:PROTON), H, charge 1, SMILES [H+]
- malonate (MNXM730881; chebi:15792), C3H2O4, charge -2, SMILES O=C([O-])CC(=O)[O-]
- malonaldehyde (MNXM1108374; chebi:566274), C3H4O2, charge 0, SMILES O=CCC=O
- NAD(+) (MNXM8; chebi:57540), C21H26N7O14P2, charge -1, SMILES NC(=O)C1=CC=C[N+]([C@@H]2O[C@H](COP(=O)([O-])OP(=O)([O-])OC[C@H]3O[C@@H](N4C=NC5=C4N=CN=C5N)[C@H](O)[C@@H]3O)[C@@H](O)[C@H]2O)=C1
- H2O (WATER; mnx:WATER), H2O, charge 0, SMILES [H]O[H]
EC numbers: 1.2.1.3 (aldehyde dehydrogenase (NAD(+))); 1.2.1.36 (retinal dehydrogenase)

The same reaction in each source database:
- SABIO-RK 7337: 2 NAD+ + 2 H2O + Malondialdehyde = 2 NADH + H+ + Malonate
